MNXR143263: Phosphatidylalanine Synthase (SA) 2

Reaction: 50 CMP + Phosphatidylalanine SA2 = 50 L-alanine + CDPdiacylglycerol (Saureus)
Not balanced or not checked.
Compounds:
- CMP (MNXM1103302; chebi:60377), C9H12N3O8P, charge -2, SMILES NC1=NC(=O)N([C@@H]2O[C@H](COP(=O)([O-])[O-])[C@@H](O)[C@H]2O)C=C1
- Phosphatidylalanine SA2 (MNXM3692; biggM:pala_SA2)
- L-alanine (MNXM1105732; chebi:57972), C3H7NO2, charge 0, SMILES C[C@H]([NH3+])C(=O)[O-]
- CDPdiacylglycerol (Saureus) (MNXM90614; biggM:cdpdag_SA)

The same reaction in each source database:
- BiGG PALASA_SA2 (Phosphatidylalanine Synthase (SA) 2): CMP C9H12N3O8P + H+ + 0.02 Phosphatidylalanine SA2 = L-Alanine + 0.02 CDPdiacylglycerol (Saureus)
